Organism: Shigella dysenteriae serotype 1 (strain Sd197)

Member: Ethanolamine ammonia-lyase small subunit, gene eutC (SDY_2638), UniProt Q32DB3, EC 4.3.1.7
  ethanolamine = acetaldehyde + NH4(+) [RHEA:15313]
  Cofactors: adenosylcob(III)alamin
  Location: Bacterial microcompartment
  Evidence for the pathway: by sequence model

Pathway: ethanolamine degradation (amine and polyamine degradation) in Shigella dysenteriae serotype 1 (strain Sd197).
